Ankrah2021 - Genome scale metabolic model of Drosophila gut microbe Acetobacter tropicalis (BioModels MODEL2002040004): Fructose and mannose metabolism
Organism: Acetobacter tropicalis
6 reactions and 6 genes.

1. Sorbitol-6-phosphate dehydrogenase (SBTPD), EC 1.1.1.140
   NAD+ + D-Sorbitol 6-phosphate <-> D-Fructose 6-phosphate + H+ + NADH  (cytoplasm)
   Genes: AtDm6_2266

2. Xylose isomerase (XYLI2), EC 5.3.1.5
   D-Glucose <-> D-Fructose  (cytoplasm)
   Genes: AtDm6_0515

3. Hexokinase (D-fructose:ATP) (HEX7), EC 2.7.1.4
   ATP + D-Fructose -> ADP + D-Fructose 6-phosphate + H+  (cytoplasm)
   Genes: AtDm6_2165 or AtDm6_0153

4. MANAD_D, EC 1.1.1.17
   D-Mannitol + NAD+ <-> D-Fructose + H+ + NADH  (cytoplasm)
   Genes: AtDm6_3449

5. Mannose-1-phosphate guanylyltransferase (GDP) (MAN1PT2), EC 2.7.7.22
   GDP + H+ + D-Mannose 1-phosphate -> GDP-D-mannose + Phosphate  (cytoplasm)
   Genes: AtDm6_2371

6. D-glucitol:NADP+ oxidoreductase (R07346), EC 1.1.1.289
   NADP+ + D-Sorbitol -> H+ + NADPH + L-Sorbose  (cytoplasm)
   Genes: AtDm6_3449

Genes: AtDm6_2266, AtDm6_2165, AtDm6_0153, AtDm6_0515, AtDm6_2371, AtDm6_3449